2-chloro-6-hydroxy-1,4-benzoquinone (cpd38836) in ModelSEED biochemistry

formula C6H2ClO3, charge -1; SMILES O=C1C=C([O-])C(=O)C(Cl)=C1; InChIKey IRXYWXQHJBMURT-UHFFFAOYSA-M

Synonyms: 5-chloro-3,6-dioxocyclohexa-1,4-dien-1-olate

MetaCyc CPD-22340; ChEBI 147300

Formed in:
- O2 + FADH2 + 2,6-Dichlorohydroquinone => H2O + FAD + 2 H+ + Cl- + 2-chloro-6-hydroxy-1,4-benzoquinone (rxn55463)
Consumed in:
- H+ + FADH2 + 2-chloro-6-hydroxy-1,4-benzoquinone => FAD + 6-Chlorohydroxyquinol (rxn59038)